Transcription factor: SMG6 (SMG6 nonsense mediated mRNA decay factor)
Species: Homo sapiens
Database: TRRUST v2
Content: regulatory links found by sentence-based text mining and checked by hand

Targets, direction not stated (1):
- UPF1 (UPF1 RNA helicase and ATPase): PMID 25053839
